Tceb1: innate immunity interactions
Curated in InnateDB. Organism: Mus musculus.

- Eed physically associates with Tceb1 (physical association). coimmunoprecipitation, stem cell, embryo, PMID 24457600